YER134C (SGD:S000000936)
Organism: Saccharomyces cerevisiae S288C
Type: Gene Ontology causal activity model

Annotated activities:
- YER134C has acid phosphatase activity [direct assay: PMID 11601995]
- YER134C has no recorded biological process [no data found: GO_REF:0000015]
- YER134C has protein tyrosine phosphatase activity, metal-dependent [direct assay: PMID 11601995]
Other statements:
- YER134C (located in cytoplasm) [high throughput direct assay: PMID 14562095]
- YER134C (located in nucleus) [high throughput direct assay: PMID 14562095]